Transport Inner Membrane in Escherichia coli IAI39
Subsystem of iECIAI39_1322, a genome-scale metabolic model of Escherichia coli IAI39. It holds 7 reactions and 5 genes.

1. Tartrate facilitated transport periplasm (TARTRtpp)
   L-tartrate [periplasm] <-> L-tartrate [cytosol]

2. Aminoimidazole riboside facilitated transport periplasm (AIRStpp)
   Aminoimidazole-riboside [periplasm] <-> Aminoimidazole-riboside [cytosol]

3. L cystine uptake via ABC system periplasm (CYSIabcpp), EC 3.6.3.21
   ATP [cytosol] + L Cystine [periplasm] + H2O [cytosol] -> ADP [cytosol] + L Cystine [cytosol] + H+ [cytosol] + Phosphate [cytosol]

4. Oxaloacetate transport via proton symport 2 H  periplasm (OAAt2_2pp)
   2 H+ [periplasm] + Oxaloacetate [periplasm] -> 2 H+ [cytosol] + Oxaloacetate [cytosol]
   Genes: dctA

5. 4 hydroxyphenylacetate transport in via proton symport periplasm (4HOXPACt2pp)
   4-Hydroxyphenylacetate [periplasm] + H+ [periplasm] -> 4-Hydroxyphenylacetate [cytosol] + H+ [cytosol]
   Genes: ECIAI39_2371

6. Cellobiose transport via PEPPyr  periplasm (CLBptspp)
   Cellobiose [periplasm] + Phosphoenolpyruvate [cytosol] -> Cellobiose 6 phosphate [cytosol] + Pyruvate [cytosol]
   Genes: ECIAI39_1831 and ECIAI39_1832 and ECIAI39_1833

7. Salicin transport via PEPPyr  periplasm (SALCptspp)
   Phosphoenolpyruvate [cytosol] + Salicin [periplasm] -> Pyruvate [cytosol] + Salicin 6-phosphate [cytosol]
   Genes: ECIAI39_1831 and ECIAI39_1832 and ECIAI39_1833

Genes: dctA, ECIAI39_2371, ECIAI39_1831, ECIAI39_1832, ECIAI39_1833